JZL 184
Caenorhabditis elegans, Comparative Toxicogenomics Database, MeSH C534333

Effects on cell and tissue processes:
- JZL 184 results in decreased behavioral response to chemical pain, in Body Regions (PMID 28188220)
- NPR-19 gene mutant form inhibits the reaction [JZL 184 results in decreased behavioral response to chemical pain], in Body Regions (PMID 28188220)
- JZL 184 promotes the reaction [glyceryl 2-arachidonate results in decreased forward locomotion], in Body Regions (PMID 30886012)
- JZL 184 results in decreased forward locomotion, in Body Regions (PMID 30886012)
- SER-4 protein affects the reaction [JZL 184 results in decreased forward locomotion], in Body Regions (PMID 30886012)
